Organism: Homo sapiens

Regulation collected from pathway and interaction resources:
1. Binding partners, no direction known: TMEM30A [HINT, IntAct; PMID 21914794, 25947375, 31571211, 33961781]

Intercellular roles and location: intracellular, plasma membrane, receptor, transmembrane

Target: ATP11A
Identifier: P98196
Protein name: Phospholipid-transporting ATPase IH